A pathway in Homo sapiens.

Interactions:
- (TGFB1, TGFB2, TGFB3) binds TGFBR1:TGFBR2 complex
- TGFBR1:TGFBR2 complex modifies (SMAD2, SMAD3)
- (SMAD2, SMAD3) drives transcription or translation of Insesitivity to anti-growth signals [nucleus] (inhibited by (MECOM, RUNX1), (CTBP1, HDAC1, HDAC2, CTBP2); dashed line)
- (DLL3, DLL4, DLL1) binds (NOTCH1, NOTCH2, NOTCH3, NOTCH4)
- (NOTCH1, NOTCH2, NOTCH3, NOTCH4) drives transcription or translation of (HEY1, HES1, ERBB2, FLT4, HES5, HEY2, HEYL)
- (HEY1, HES1, ERBB2, FLT4, HES5, HEY2, HEYL) -> Sustained angiogenesis [nucleus] (dashed line)
- (Estradiol, Dehydroepiandrosterone, Progesterone, Flutamide, Androstenedione, Cortisol, Cortisone) binds HSP90AA1:AR:HSP90AB1:HSP90B1 complex
- HSP90AA1:AR:HSP90AB1:HSP90B1 complex -> AR
- AR -> KLK3 [nucleus]
- KLK3 [nucleus] -> Proliferation [nucleus] (dashed line)
- (JAG1, JAG2) binds (NOTCH1, NOTCH2, NOTCH3, NOTCH4)
- FASLG binds FAS
- FAS -> FADD
- FADD -> CASP8
- CASP8 -> BID
- BID -> Mitochondria
- Mitochondria -> CYCS
- CYCS -> CASP9
- CASP9 -> (CASP3, CASP7)
- SHH is linked to Cholesterol
- SHH -| PTCH1
- PTCH1 -| SMO
- SMO -> SUFU
- Carcinogens drives transcription or translation of Genomic damage [nucleus] (inhibited by GSTP1; dashed line)
- Dihydrotestosterone binds HSP90AA1:AR:HSP90AB1:HSP90B1 complex
- Testosterone binds HSP90AA1:AR:HSP90AB1:HSP90B1 complex
- (Hydroperoxyl radical, Superoxide, Nitric oxide, Acrolein, Hydrogen peroxide, Hydroxyl radical, 4-HNE) -| KEAP1
- KEAP1 -| NFE2L2
- NFE2L2 drives transcription or translation of (TXNRD1, NQO1, HMOX1, TXNRD2, TXNRD3, GSTO2, GSTA5, GSTA1, GSTA2, GSTA3, GSTA4, GSTM1, GSTM2, GSTM3, GSTM4, GSTM5, GSTP1, GSTT1, GSTT2, MGST1, MGST2, MGST3, GSTT2B, GSTO1)
- (TXNRD1, NQO1, HMOX1, TXNRD2, TXNRD3, GSTO2, GSTA5, GSTA1, GSTA2, GSTA3, GSTA4, GSTM1, GSTM2, GSTM3, GSTM4, GSTM5, GSTP1, GSTT1, GSTT2, MGST1, MGST2, MGST3, GSTT2B, GSTO1) -> Evaiding apoptosis [nucleus] (dashed line)
- VHL:RBX1:ELOC:ELOB:CUL2 complex -| (EPAS1, HIF1A)
- (EPAS1, HIF1A) drives transcription or translation of (VEGFD, TGFB1, TGFA, SLC2A1, PDGFB, VEGFA, VEGFB, VEGFC, TGFB2, TGFB3) (with (ARNT, ARNT2), (CREBBP, EP300))
- fumarate -| (EGLN2, EGLN1, EGLN3)
- fumarate => Malate
- (EGLN2, EGLN1, EGLN3) -| (EPAS1, HIF1A)
- Microtubule is linked to KIF7
- KIF7:SUFU:GLI1:GLI2:GLI3 complex -> (GLI1, GLI2, GLI3)
- (GLI1, GLI2, GLI3) drives transcription or translation of (PTCH1, HHIP, BMP2, BMP4, GLI1, PTCH2, WNT16, WNT4, WNT1, WNT2, WNT3, WNT5A, WNT6, WNT7A, WNT7B, WNT8A, WNT8B, WNT10B, WNT11, WNT2B, WNT9A, WNT9B, WNT10A, WNT5B, WNT3A)
- (PTCH1, HHIP, BMP2, BMP4, GLI1, PTCH2, WNT16, WNT4, WNT1, WNT2, WNT3, WNT5A, WNT6, WNT7A, WNT7B, WNT8A, WNT8B, WNT10B, WNT11, WNT2B, WNT9A, WNT9B, WNT10A, WNT5B, WNT3A) -> Proliferation [nucleus] (dashed line)
- SMAD4 is linked to (SMAD2, SMAD3)
- (APAF1, CYCS) -> Evaiding apoptosis [nucleus] (dashed line)
- (PMAIP1, BCL2L11, BBC3, BAD) -| (BCL2L1, BCL2)
- (BCL2L1, BCL2) -| Mitochondria
- CASP3 -> DCC
- DCC -> (APPL1, CASP9)
- (APPL1, CASP9) -> CASP3
- CASP3 -> Evaiding apoptosis [nucleus] (dashed line)
- (MECOM, RUNX1) -> (CTBP1, HDAC1, HDAC2, CTBP2)
- (RAD51, BRCA2) -> DNA [nucleus]
- DNA [nucleus] -> TGFBR2 [nucleus]
- DNA [nucleus] -> (MSH3, MSH6)
- DNA [nucleus] -> BAX [nucleus]
- TGFBR2 [nucleus] -> TGFBR2 (dashed line)
- BAX [nucleus] -> Mitochondria
- BAX [nucleus] -> Genomic instability [nucleus] (dashed line)
- (MSH2, MLH1) -> DNA [nucleus]
- CTNNB1 -> CTNNB1:CTNNA1:CDH1:CTNNA3:CTNNA2 complex (dashed line)
- CTNNB1 -> CTNNB1 {P} (dashed line)
- CTNNB1 {P} -> (LEF1, TCF7, TCF7L2, TCF7L1)
- (LEF1, TCF7, TCF7L2, TCF7L1) drives transcription or translation of BIRC5 [nucleus]
- (LEF1, TCF7, TCF7L2, TCF7L1) drives transcription or translation of (MYC, CCND1)
- BIRC5 [nucleus] -> Evaiding apoptosis [nucleus] (dashed line)
- (MYC, CCND1) -> Proliferation [nucleus] (dashed line)
- (WNT16, WNT4, WNT1, WNT2, WNT3, WNT5A, WNT6, WNT7A, WNT7B, WNT8A, WNT8B, WNT10B, WNT11, WNT2B, WNT9A, WNT9B, WNT10A, WNT5B, WNT3A) binds (LRP5, LRP6, FZD10, FZD2, FZD5, FZD3, FZD1, FZD4, FZD6, FZD7, FZD8, FZD9)
- (LRP5, LRP6, FZD10, FZD2, FZD5, FZD3, FZD1, FZD4, FZD6, FZD7, FZD8, FZD9) -> FRAT1:DVL1:FRAT2:DVL2:DVL3 complex
- FRAT1:DVL1:FRAT2:DVL2:DVL3 complex -| GSK3B {P}
- GSK3B {P} -| CTNNB1 {P}
- DNA damage [nucleus] -> TP53 [nucleus] (dashed line)
- TP53 [nucleus] drives transcription or translation of (POLK, GADD45G, DDB2, BAX, BAK1, GADD45B, GADD45A)
- TP53 [nucleus] drives transcription or translation of CDKN1A [nucleus]
- (POLK, GADD45G, DDB2, BAX, BAK1, GADD45B, GADD45A) -> Genomic instability [nucleus] (dashed line)
- (POLK, GADD45G, DDB2, BAX, BAK1, GADD45B, GADD45A) -> Evaiding apoptosis [nucleus] (dashed line)
- (POLK, GADD45G, DDB2, BAX, BAK1, GADD45B, GADD45A) -> Proliferation [nucleus] (dashed line)
- CDKN1A [nucleus] -| CDK4:CCND1:CDK6:CCND2:CCND3 complex
- CDK4:CCND1:CDK6:CCND2:CCND3 complex stimulates RB1 {P} [nucleus]
- RB1 {P} [nucleus] -> (E2F1, E2F2, E2F3)
- (E2F1, E2F2, E2F3) drives transcription or translation of Proliferation [nucleus] (dashed line)
- MITF [nucleus] -> Resistance to chemotherapy [nucleus] (dashed line)
- CDKN2A [nucleus] -| MDM2 [nucleus]
- MDM2 [nucleus] -| TP53 [nucleus]
- DNA [nucleus] => Telomeric DNA repeats [nucleus] + Immortality [nucleus] (promoted by TERT:TERC complex)
- AGT binds (LPAR6, AGTR1, LPAR1, F2R, LPAR2, LPAR3, LPAR4, LPAR5, F2RL3)
- (LPAR6, AGTR1, LPAR1, F2R, LPAR2, LPAR3, LPAR4, LPAR5, F2RL3) -> (GNA13, GNA12)
- (GNA13, GNA12) -> (ARHGEF12, ARHGEF11, ARHGEF1, PLEKHG5)
- (ARHGEF12, ARHGEF11, ARHGEF1, PLEKHG5) -> RHOA
- RHOA -> (ROCK1, ROCK2)
- (ROCK1, ROCK2) -> Tissue invasion and metastasis (dashed line)
- CXCL12 binds CXCR4
- CXCR4 -> (GNAI1, GNAI2, GNAI3)
- (GNAI1, GNAI2, GNAI3) -> RHOA
- (GNAI1, GNAI2, GNAI3) -| (ADCY1, ADCY2, ADCY3, ADCY4, ADCY5, ADCY6, ADCY7, ADCY8, ADCY9)
- (ADCY1, ADCY2, ADCY3, ADCY4, ADCY5, ADCY6, ADCY7, ADCY8, ADCY9) -> cAMP
- cAMP -> (PRKACA, PRKACB, PRKACG)
- (PRKACA, PRKACB, PRKACG) -> AXIN1:CTNNB1 {P}:APC2:GSK3B {P}:AXIN2:APC complex
- PGE2 binds (PTGER1, PTGER2, PTGER3, PTGER4)
- (PTGER1, PTGER2, PTGER3, PTGER4) -> GNAS
- (PTGER1, PTGER2, PTGER3, PTGER4) -> (GNB5, GNB1, GNB2, GNB3, GNG3, GNG4, GNG5, GNG7, GNG10, GNG11, GNGT1, GNGT2, GNG13, GNG2, GNG12, GNG8, GNB4)
- GNAS -> (ADCY1, ADCY2, ADCY3, ADCY4, ADCY5, ADCY6, ADCY7, ADCY8, ADCY9)
- (GNB5, GNB1, GNB2, GNB3, GNG3, GNG4, GNG5, GNG7, GNG10, GNG11, GNGT1, GNGT2, GNG13, GNG2, GNG12, GNG8, GNB4) -> (PIK3CA, PIK3CB, PIK3CD, PIK3R1, PIK3R2, PIK3R3)
- (PIK3CA, PIK3CB, PIK3CD, PIK3R1, PIK3R2, PIK3R3) -> PIP3
- PIP3 -> (AKT1, AKT2, AKT3)
- (AKT1, AKT2, AKT3) -| GSK3B {P}
- (AKT1, AKT2, AKT3) stimulates (CHUK {P}, IKBKB {P}, IKBKG {P})
- (AKT1, AKT2, AKT3) stimulates MTOR {P}
- (AKT1, AKT2, AKT3) -| CASP9 {P}
- (AKT1, AKT2, AKT3) -| BAD {P}
- (AKT1, AKT2, AKT3) -| FOXO1 {P}
- (AKT1, AKT2, AKT3) stimulates MDM2 {P}
- (AKT1, AKT2, AKT3) -| CDKN1B {P}
- (AKT1, AKT2, AKT3) -| CDKN1A {P}
- (CHUK {P}, IKBKB {P}, IKBKG {P}) stimulates NFKBIA {P}
- NFKBIA {P} -> (NFKB1, NFKB2, RELA)
- (NFKB1, NFKB2, RELA) drives transcription or translation of (PTGS2, NOS2)
- (PTGS2, NOS2) -> Sustained angiogenesis [nucleus] (dashed line)
- MTOR {P} stimulates (RPS6KB1 {P}, RPS6KB2 {P})
- CASP9 {P} -> Evaiding apoptosis [nucleus] (dashed line)
- BAD {P} -| BCL2L1
- BCL2L1 -> Evaiding apoptosis [nucleus] (dashed line)
- FOXO1 {P} -> Evaiding apoptosis [nucleus] (dashed line)
- MDM2 {P} -| TP53 [nucleus]
- TP53 [nucleus] -> Evaiding apoptosis [nucleus] (dashed line)
- CDKN1B {P} -> Proliferation [nucleus] (dashed line)
- CDKN1A {P} -> Proliferation [nucleus] (dashed line)
- CDKN2A [nucleus] -| CDK4:CCND1:CDK6:CCND2:CCND3 complex
- (LAMC3, COL4A1, COL4A2, COL4A3, COL4A4, COL4A5, COL4A6, LAMB4, FN1, LAMA1, LAMA2, LAMA3, LAMA4, LAMA5, LAMB1, LAMB2, LAMB3, LAMC1, LAMC2) binds (ITGB1, ITGA6, ITGA2, ITGA2B, ITGA3, ITGAV)
- (ITGB1, ITGA6, ITGA2, ITGA2B, ITGA3, ITGAV) -> PTK2
- PTK2 -> (PIK3CA, PIK3CB, PIK3CD, PIK3R1, PIK3R2, PIK3R3)
- MYC:MAX complex -| ZBTB17 [nucleus]
- MYC:MAX complex drives transcription or translation of CDK4:CCND1:CDK6:CCND2:CCND3 complex
- MYC:MAX complex drives transcription or translation of CKS1B
- ZBTB17 [nucleus] drives transcription or translation of CDKN2B [nucleus]
- CDKN2B [nucleus] -| CDK4:CCND1:CDK6:CCND2:CCND3 complex
- CKS1B -> SKP2:SKP1:RBX1:CUL1 complex
- SKP2:SKP1:RBX1:CUL1 complex -| CDKN1B [nucleus]
- CDKN1B [nucleus] -| CDK2 [nucleus]
- NKX3-1 -| (AKT1, AKT2, AKT3) (dashed line)
- (TRAF1, BIRC2, BIRC3, BIRC7, XIAP, TRAF2, TRAF3, TRAF4, TRAF5, TRAF6) -> Evaiding apoptosis [nucleus] (dashed line)
- PTEN -| PIP3
- CCNE1:CDK2:CCNE2 complex stimulates RB1 {P} [nucleus]
- (ABL1, BCR) stimulates (CRK {P}, CBL {P}, CRKL {P})
- (ABL1, BCR) -> (STAT5A {P}, STAT5B {P})
- (ABL1, BCR) -> GRB2
- (CRK {P}, CBL {P}, CRKL {P}) -> (PIK3CA, PIK3CB, PIK3CD, PIK3R1, PIK3R2, PIK3R3)
- (STAT5A {P}, STAT5B {P}) drives transcription or translation of (PIM2, BCL2L1, PIM1)
- (PIM2, BCL2L1, PIM1) -> Evaiding apoptosis [nucleus] (dashed line)
- GRB2 -> (SOS1, SOS2)
- (SOS1, SOS2) -> (HRAS, NRAS, KRAS)
- (HRAS, NRAS, KRAS) -> (PIK3CA, PIK3CB, PIK3CD, PIK3R1, PIK3R2, PIK3R3)
- (HRAS, NRAS, KRAS) -> RASSF1
- (HRAS, NRAS, KRAS) -> (ARAF, BRAF, RAF1)
- (HRAS, NRAS, KRAS) -> RALGDS
- RASSF1 -> MST1
- RASSF1 -| CCND1 (dashed line)
- MST1 -> Evaiding apoptosis [nucleus] (dashed line)
- CCND1 -> Proliferation [nucleus] (dashed line)
- (ARAF, BRAF, RAF1) stimulates (MAP2K1 {P}, MAP2K2 {P})
- (MAP2K1 {P}, MAP2K2 {P}) stimulates (MAPK1 {P}, MAPK3 {P})
- (MAPK1 {P}, MAPK3 {P}) stimulates (ETS1, FOS {P}, MYC {P}, JUN {P})
- (MAPK1 {P}, MAPK3 {P}) stimulates RPS6KA5 {P} [nucleus]
- (ETS1, FOS {P}, MYC {P}, JUN {P}) drives transcription or translation of (MMP1, PGF, CXCL8, VEGFD, VEGFA, VEGFB, VEGFC, MMP2, MMP3)
- (ETS1, FOS {P}, MYC {P}, JUN {P}) drives transcription or translation of (CDK4, CCND1)
- (MMP1, PGF, CXCL8, VEGFD, VEGFA, VEGFB, VEGFC, MMP2, MMP3) -> Sustained angiogenesis [nucleus] (dashed line)
- (CDK4, CCND1) -> Proliferation [nucleus] (dashed line)
- RPS6KA5 {P} [nucleus] drives transcription or translation of MYC [nucleus] (dashed line)
- RALGDS -> (RALA, RALB)
- RALGDS -> (RHOA, RAC1, RAC2, RAC3)
- (RALA, RALB) -> RALBP1
- (RALA, RALB) -> (PLD1, PLD2)
- RALBP1 -| RAC1:RAC2:RAC3:CCDC42 complex
- (PLD1, PLD2) -> PA
- (RHOA, RAC1, RAC2, RAC3) -> (MAPK8, MAPK9, MAPK10) (dashed line)
- (MAPK8, MAPK9, MAPK10) -> Evaiding apoptosis [nucleus] (dashed line)
- CCND1 [nucleus] -> Proliferation [nucleus] (dashed line)
- (KNG1, EDN1, F2, AGT) binds (EDNRA, EDNRB, BDKRB1, BDKRB2)
- (EDNRA, EDNRB, BDKRB1, BDKRB2) -> (GNA11, GNAQ)
- (GNA11, GNAQ) -> (PLCB1, PLCB2, PLCB3, PLCB4)
- (PLCB1, PLCB2, PLCB3, PLCB4) -> IP3
- (PLCB1, PLCB2, PLCB3, PLCB4) -> DAG
- IP3 -> Ca²⁺
- Ca²⁺ -> (RASGRP1, RASGRP2, RASGRP3, RASGRP4)
- (RASGRP1, RASGRP2, RASGRP3, RASGRP4) -> (HRAS, NRAS, KRAS)
- DAG -> (PRKCA, PRKCB, PRKCG)
- DAG -> (RASGRP1, RASGRP2, RASGRP3, RASGRP4)
- (PRKCA, PRKCB, PRKCG) -> (ARAF, BRAF, RAF1)
- (EPO, IFNA1, IFNA2, IFNA4, IFNA5, IFNA6, IFNA7, IFNA8, IFNA10, IFNA13, IFNA14, IFNA16, IFNA17, IFNA21, IFNG, IL2, IL3, IL4, IL5, IL6, IL7, IL12A, IL12B, IL13, IL15, IL23A) binds (CSF2RB, IL23A, EPOR, IFNAR1, IFNAR2, IFNGR1, IFNGR2, IL2RA, IL2RB, IL2RG, IL3RA, IL4R, IL5RA, IL6R, IL6ST, IL7R, IL12RB1, IL12RB2, IL13RA1, IL15RA)
- (CSF2RB, IL23A, EPOR, IFNAR1, IFNAR2, IFNGR1, IFNGR2, IL2RA, IL2RB, IL2RG, IL3RA, IL4R, IL5RA, IL6R, IL6ST, IL7R, IL12RB1, IL12RB2, IL13RA1, IL15RA) -> (JAK1, JAK2, JAK3)
- (JAK1, JAK2, JAK3) stimulates (STAT3 {P}, STAT1 {P})
- (STAT3 {P}, STAT1 {P}) drives transcription or translation of (PGF, VEGFD, VEGFA, VEGFB, VEGFC)
- (PGF, VEGFD, VEGFA, VEGFB, VEGFC) -> Sustained angiogenesis [nucleus] (dashed line)
- SPI1 [nucleus] -> ? [nucleus] (dashed line)
- RUNX1 [nucleus] drives transcription or translation of AML1 target genes (CSF1R)
- AML1 target genes (CSF1R) -> Block of differentiation [nucleus] (dashed line)
- (RARA, ZBTB16) drives transcription or translation of RARa target genes [nucleus]
- (RARA, ZBTB16) drives transcription or translation of (CCNA2, CCNA1)
- (RARA, ZBTB16) -> JUP
- RARa target genes [nucleus] -> Block of differentiation [nucleus] (dashed line)
- (CCNA2, CCNA1) -> Proliferation [nucleus] (dashed line)
- JUP -> (PPARD, MYC, CCND1) (with (LEF1, TCF7, TCF7L2, TCF7L1))
- (PPARD, MYC, CCND1) -> Proliferation [nucleus] (dashed line)
- (RUNX1, RUNX1T1) drives transcription or translation of AML1 target genes (CSF1R)
- (RUNX1, RUNX1T1) -| SPI1 [nucleus]
- (RUNX1, RUNX1T1) -| CEBPA [nucleus]
- (RUNX1, RUNX1T1) -> JUP
- SPI1 [nucleus] drives transcription or translation of PU.1 target genes (CSF3R, CSF1R, CSF2RA)
- PU.1 target genes (CSF3R, CSF1R, CSF2RA) -> Block of differentiation [nucleus] (dashed line)
- CEBPA [nucleus] drives transcription or translation of C/EBPa target genes (MYC, IL6, E2F1, E2F2, E2F3, CSF1R)
- C/EBPa target genes (MYC, IL6, E2F1, E2F2, E2F3, CSF1R) -> Block of differentiation [nucleus]
- (PML, RARA) drives transcription or translation of RARa target genes [nucleus]
- (PML, RARA) -| SPI1 [nucleus] (dashed line)
- (PML, RARA) -> JUP
- TGFA binds EGFR
- (ALK, EML4) -> (PIK3CA, PIK3CB, PIK3CD, PIK3R1, PIK3R2, PIK3R3)
- (ALK, EML4) -> (JAK1, JAK2, JAK3)
- (ALK, EML4) -> (HRAS, NRAS, KRAS) (dashed line)
- RASSF5 is linked to RASSF1
- EGF binds EGFR
- (PDGFA, PDGFB) binds (EGFR, PDGFRA, MET, IGF1R, KIT, FGFR1, FLT3, ERBB2, PDGFRB, FGFR2, FGFR3, FGFR4)
- (EGFR, PDGFRA, MET, IGF1R, KIT, FGFR1, FLT3, ERBB2, PDGFRB, FGFR2, FGFR3, FGFR4) -> (PIK3CA, PIK3CB, PIK3CD, PIK3R1, PIK3R2, PIK3R3)
- (EGFR, PDGFRA, MET, IGF1R, KIT, FGFR1, FLT3, ERBB2, PDGFRB, FGFR2, FGFR3, FGFR4) -> GRB2
- (EGFR, PDGFRA, MET, IGF1R, KIT, FGFR1, FLT3, ERBB2, PDGFRB, FGFR2, FGFR3, FGFR4) stimulates (PLCG1 {P}, PLCG2 {P})
- (PLCG1 {P}, PLCG2 {P}) -> DAG
- (PLCG1 {P}, PLCG2 {P}) -> IP3
- (PRKCA, PRKCB, PRKCG) -> (ARAF, BRAF, RAF1) (dashed line)
- (PRKCA, PRKCB, PRKCG) -> (HRAS, NRAS, KRAS) (dashed line)
- (PRKCA, PRKCB, PRKCG) -> ELK1
- IP3 -> Ca²⁺ (dashed line)
- Ca²⁺ -> (PRKCA, PRKCB, PRKCG)
- Ca²⁺ -> (CALML1 (CALM1P1), CALML2, CALML3, CALML4, CALML5, CALML6)
- (CALML1 (CALM1P1), CALML2, CALML3, CALML4, CALML5, CALML6) -> (CAMK2A, CAMK2B, CAMK2D, CAMK2G)
- (IGF1, IGF2) binds IGF1R
- (DAPK1, DAPK2, DAPK3) -| (MAPK1 {P}, MAPK3 {P})
- KITLG binds KIT
- (RET, CCDC6, NCOA4) -> (HRAS, NRAS, KRAS) (dashed line)
- FLT3LG binds FLT3
- HGF binds MET
- RASSF1 -| (HRAS, NRAS, KRAS)
- FGF1 binds (EGFR, PDGFRA, MET, IGF1R, KIT, FGFR1, FLT3, ERBB2, PDGFRB, FGFR2, FGFR3, FGFR4)
- (TFG, NTRK1, TPM3, TPR) -> (HRAS, NRAS, KRAS) (dashed line)
- Ligands binds (RXRA, RXRB, RXRG)
- Ligands binds PPARG [nucleus]
- (RXRA, RXRB, RXRG) drives transcription or translation of Proliferation [nucleus]
- (RXRA, RXRB, RXRG) is linked to PPARG:PAX8 complex
- PPARG [nucleus] drives transcription or translation of Proliferation [nucleus]
- Retinoic Acid binds (RXRA, RARB, RXRB, RXRG)
- (ALK, EML4) -> (PLCG1 {P}, PLCG2 {P})
- Estradiol -> Estradiol
- Estradiol binds (ESR1, ESR2)
- (ESR1, ESR2) stimulates Estradiol [nucleus]
- Estradiol [nucleus] is linked to (NCOA3, JUN, FOS, ESR1, SP1, ESR2, NCOA1)
- (NCOA3, JUN, FOS, ESR1, SP1, ESR2, NCOA1) drives transcription or translation of (PPARD, MYC, CCND1)

Also drawn, without a connecting line: FH

Genes and proteins (511): VHL, VEGFD, TXNRD1, TRAF1, TGFBR1, TGFB1, TGFA, TFG, TERT, TERC, SLC2A1, SKP2, SKP1, RXRA, RHOA, RET, RBX1, RAD51, PTGS2, PTGER1, PTCH1, PRKACA, PPARD, POLK, PML, PMAIP1, PLD1, PDGFB, PDGFA, NQO1, NOS2, NCOA3, MYC, MSH3, MSH2, MMP1, MLH1, MECOM, LRP5, LPAR6, LEF1, KNG1, JUN, JAK1, JAG1, IGF1, HSP90AA1, HEY1, GNB5, GADD45G, FRAT1, FOS, FH, F2, ESR1, ELOC, ELOB, EGLN2, EDNRA, EDN1, DVL1, DLL3, DDB2, CUL2, CTNNB1, CTNNA1, CTBP1, CSF3R, CSF1R, CREBBP, CDK4, CDH1, CCND1, CASP3, CAMK2A, BRCA2, BIRC2, BCL2L11, BCL2L1, BCL2, BBC3, BAX, BAK1, BAD, AXIN1, ARNT, ARHGEF12, APAF1, ADCY1, ABL1, ARAF, RPS6KB1, FLT3LG, NFE2L2, KIF7, RB1, MAPK1, SHH, FASLG, FOXO1, EGFR, BID, MAX, RAC1, HRAS, MDM2, CASP8, FADD, FGF1, STAT2, SPI1, CCNE1, IL6, MITF, RASSF1, APC2, CDK2, PPARG, ELK1, NKX3-1, CDKN1B, CEBPA, PIK3CA, NFKB1, RUNX1, CDKN2A, AGT, ITGB1, SMO, CXCR4, GNA11, KEAP1, ZBTB17, SMAD4, CRK, CDKN2B, JUP, RALGDS, AR, NFKBIA, SMAD2, PIM2, E2F1, RPS6KA5, APPL1, HMOX1, SOS1, TGFBR2, ITGA6, HHIP, STAT5A, CASP9, DCC, ALK, RARA, PRKCA, TP53, KLK3, WNT16, PDGFRA, GNA13, MET, SUFU, HES1, STAT3, GRB2, MSH6, PGF, CKS1B, MAPK8, BMP2, IGF1R, KITLG, GNAS, RALA, KIT, PTEN, FGFR1, DAPK1, GLI1, ERBB2, PLCB1, RASSF5, GNAI1, PTK2, EPAS1, NOTCH1, CDKN1A, HGF, RASGRP1, RARB, ETS1, RALBP1, ROCK1, MTOR, CXCL12, PLCG1, FLT3, GSTP1, BIRC5, FLT4, STAT1, FAS, MAP2K1, CXCL8, HDAC1, CALM1P1, CYCS, CHUK, CSF2RA, EGF, CCNA2, GSK3B, JAG2, DLL4, DLL1, GLI2, GLI3, HSP90AB1, HSP90B1, NOTCH2, NOTCH3, NOTCH4, BMP4, PTCH2, HES5, HEY2, HEYL, EGLN1, EGLN3, HIF1A, ARNT2, EP300, VEGFA, VEGFB, VEGFC, TGFB2, TGFB3, TXNRD2, TXNRD3, CASP7, SMAD3, HDAC2, CTBP2, GADD45B, GADD45A, CDK6, CCND2, CCND3, E2F2, E2F3, CCNE2, CUL1, ZBTB16, RUNX1T1, CCNA1, TCF7, TCF7L2, TCF7L1, SP1, ESR2, NCOA1, RXRB, RXRG, PAX8, MMP2, MMP3, MAPK3, DAPK2, DAPK3, MAP2K2, BRAF, RAF1, NRAS, KRAS, SOS2, PDGFRB, FGFR2, FGFR3, FGFR4, IGF2, RALB, PLD2, RAC2, RAC3, MAPK9, MAPK10, CCDC42, PLCG2, EML4, PRKCB, PRKCG, CCDC6, NCOA4, NTRK1, TPM3, TPR, CTNNA3, CTNNA2, AXIN2, APC, FRAT2, DVL2, DVL3, LRP6, PTGER2, PTGER3, PTGER4, AGTR1, LPAR1, F2R, LPAR2, LPAR3, LPAR4, LPAR5, F2RL3, GNA12, ARHGEF11, ARHGEF1, PLEKHG5, ROCK2, GNAI2, GNAI3, ADCY2, ADCY3, ADCY4, ADCY5, ADCY6, ADCY7, ADCY8, ADCY9, PRKACB, PRKACG, GNB1, GNB2, GNB3, GNG3, GNG4, GNG5, GNG7, GNG10, GNG11, GNGT1, PIM1, BIRC3, BIRC7, XIAP, TRAF2, TRAF3, TRAF4, TRAF5, TRAF6, GNGT2, GNG13, GNG2, GNG12, GNG8, GNB4, ITGA2, ITGA2B, ITGA3, ITGAV, EDNRB, BDKRB1, BDKRB2, GNAQ, PLCB2, PLCB3, PLCB4, JAK2, JAK3, RASGRP2, RASGRP3, RASGRP4, MST1, STAT5B, STAT4, STAT6, BCR, CBL, CRKL, PIK3CB, PIK3CD, PIK3R1, PIK3R2, PIK3R3, AKT1, AKT2, AKT3, IKBKB, IKBKG, NFKB2, RELA, RPS6KB2, CALML2, CALML3, CALML4, CALML5, CALML6, CAMK2B, CAMK2D, CAMK2G, WNT4, WNT1, WNT2, WNT3, WNT5A, WNT6, WNT7A, WNT7B, WNT8A, WNT8B, WNT10B, WNT11, WNT2B, WNT9A, WNT9B, WNT10A, WNT5B, WNT3A, FZD10, FZD2, FZD5, FZD3, FZD1, FZD4, FZD6, FZD7, FZD8, FZD9, LAMC3, COL4A1, COL4A2, COL4A3, COL4A4, COL4A5, COL4A6, LAMB4, FN1,
LAMA1, LAMA2, LAMA3, LAMA4, LAMA5, LAMB1, LAMB2, LAMB3, LAMC1, LAMC2, GSTO2, GSTA5, GSTA1, GSTA2, GSTA3, GSTA4, GSTM1, GSTM2, GSTM3, GSTM4, GSTM5, GSTT1, GSTT2, MGST1, MGST2, MGST3, GSTT2B, GSTO1, EPO, IFNA1, IFNA2, IFNA4, IFNA5, IFNA6, IFNA7, IFNA8, IFNA10, IFNA13, IFNA14, IFNA16, IFNA17, IFNA21, IFNG, IL2, IL3, IL4, IL5, IL7, IL12A, IL12B, IL13, IL15, IL23A, CSF2RB, EPOR, IFNAR1, IFNAR2, IFNGR1, IFNGR2, IL2RA, IL2RB, IL2RG, IL3RA, IL4R, IL5RA, IL6R, IL6ST, IL7R, IL12RB1, IL12RB2, IL13RA1, IL15RA

Metabolites: PIP3, Hydroperoxyl radical, Cholesterol, cAMP, PA, Estradiol, Superoxide, fumarate, Testosterone, Ca²⁺, IP3, Nitric oxide, Dehydroepiandrosterone, DAG, PGE2, DNA, Acrolein, Retinoic Acid, Progesterone, Hydrogen peroxide, Hydroxyl radical, Dihydrotestosterone, Flutamide, Androstenedione, Cortisol, Cortisone, Malate, 4-HNE

Pathway name: Cancer pathways
Homo sapiens pathway, WikiPathways WP5434
Classified as: cancer; cancer pathway; altered signaling pathway

This pathway is based on Pathways in Cancer from KEGG. It represents a combination of pathways affected in various cancers. Interactions depicted in orange are interrupted or disturbed by mutations in related genes.

Linked pathways: Notch signaling pathway; Hedgehog signaling pathway; TGF-beta signaling pathway; VEGF signaling pathway; Wnt signaling pathway; MAPK signaling pathway; Estrogen signaling pathway; Focal adhesion; mTOR signaling pathway; p53 signaling pathway; Calcium signaling pathway; Apoptosis; Adherens junction; PPAR signaling pathway; cAMP signaling pathway; Cell cycle; PI3K-Akt signaling pathway; Jak-STAT signaling pathway; HIF-1 signaling pathway
Diagram labels: Oxidative or electrophilic stress; Mitochondria
References:
- Pathways in cancer https://www.kegg.jp/dbget-bin/www_bget?pathway+hsa05200. KEGG Pathway hsa05200